Abl2: innate immunity interactions
Curated in InnateDB. Organism: Mus musculus.

Ppp2ca interacts with Abl2 (physical association). pull down, fibroblast, embryonic fibroblast cell line, PMID 17163575